Biotransformation rule bt0419: Anthracene -> 9,10-Anthroquinone (EAWAG-BBD)

Aerobic Likelihood: Neutral
EAWAG-BBD Reaction(s):
- Anthracene (c1ccc2cc3ccccc3cc2c1) + 2H2O2 => 9,10-Anthraquinone (O=C1c2ccccc2C(=O)c2ccccc12) + H2O; catalysed by lignin peroxidase (EC 1.11.1.14); reference: Hammel KE, Green B, Gai WZ. Proc Natl Acad Sci U S A (1991) 88(23): 10605-8.
- Anthracene (c1ccc2cc3ccccc3cc2c1) + O2 => 9,10-Anthraquinone (O=C1c2ccccc2C(=O)c2ccccc12); catalysed by laccase (EC 1.10.3.2); reference: Collins PJ, Kotterman M, Field JA, Dobson A. Appl Environ Microbiol (1996) 62(12): 4563-7.
- Anthracene (c1ccc2cc3ccccc3cc2c1) + 2H2O2+ 2Mn2+ + 2H+ => 9,10-Anthraquinone (O=C1c2ccccc2C(=O)c2ccccc12) + 2H2O + 2Mn3+; catalysed by manganese peroxidase (EC 1.11.1.13); reference: Eibes G, Cajthaml T, Moreira MT, Feijoo G, Lema JM. Chemosphere (2006) 64(3): 408-14.
Comments:
This rule handles the dioxygenation of anthracene to 9,10-dihydroxyanthracene and subsequent oxidation to the anthroquinone product, based on Dean-Ross et al., 2001, and also similar reactions with unknown intermediates in fungi.